WGCNA-based analysis of MYL2 and its relationship with muscle fiber development during the embryonic stage in Inner Mongolia Albas White Cashmere Goats
WGCNA-based analysis of MYL2 and its relationship with muscle fiber development during the embryonic stage in Inner Mongolia Albas White Cashmere Goats. Danni Wu, et al. Front Vet Sci. 2025;12(NA). PMC12418449, F8

Myosin light chain family genes regulate muscle development through multiple signaling pathways

Possible Homo sapiens genes, matched automatically to the figure's text: MYL3, MYL2, MYL11, MYL4, TNFSF14, MYH14, MYO6, MYO10, MYO16, MYO19, MYH1, MYH10, MYH11, MYH13, MYH15, MYH16, MYH2, MYH3, MYH4, MYH6, MYH7, MYH7B, MYH8, MYH9, MYO1A, MYO1B, MYO1C, MYO1D, MYO1E, MYO1F, MYO1G, MYO1H, MYO3A, MYO3B, MYO5A, MYO5B, MYO5C, MYO7A, MYO7B, MYO9A, MYO9B, MYO15A, MYO15B, MYO18A, MYO18B, MYL1, MYL6, MYL6B, MYL10, MYL12A, MYL12B, MYL5, MYL7, MYL9, WNT1, WNT2, WNT2B, WNT3, WNT3A, WNT4, WNT6, WNT7A, WNT7B, WNT8A, WNT8B, WNT9A, WNT9B, WNT10A, WNT10B, WNT11, WNT16, WNT5A, WNT5B, DYM, CXCL17, TGFB1, TGFB2, TGFB3, DNAH8
